MNXR147482: rubredoxin:NAD+ oxidoreductase

Reaction: NADH (MNXM10) + 2 Oxidized rubredoxin (MNXM739057) = 2 Reduced rubredoxin (MNXM739109) + NAD(+) (MNXM8)
Not balanced or not checked.
EC numbers: 1.18.1.1 (rubredoxin--NAD(+) reductase); 1.18.1.3 (ferredoxin--NAD(+) reductase); 1.18.1.4 (rubredoxin--NAD(P)(+) reductase)

The same reaction in each source database:
- KEGG R02000 (rubredoxin:NAD+ oxidoreductase): 2 Reduced rubredoxin + NAD+ + H+ <=> 2 Oxidized rubredoxin + NADH
